Naca (MGI:MGI:106095)
GO-CAM causal activity model. Organism: Mus musculus.

Annotated activities:
- Naca has TBP-class protein binding [PMID 9488445]
- Naca acts causally upstream of or within myoblast migration [PMID 23662692]
- Naca has transcription coactivator activity [PMID 9488445]
Other statements:
- Naca (located in cytoplasm) [PMID 9488445]
- Naca (located in nucleus) [PMID 9488445]